all-trans-(4S)-hydroxyretinoate (cpd37508) in ModelSEED biochemistry

formula C20H27O3, charge -1; SMILES CC1=C(/C=C/C(C)=C/C=C/C(C)=C/C(=O)[O-])C(C)(C)CC[C@@H]1O; InChIKey KGUMXGDKXYTTEY-CJJLNRCZSA-M

Synonyms: (4S)-4-hydroxy-15-oxidoretinal; (4S)-OH-atRA

ChEBI 134185

Formed in:
- O2 + Tretin M + reduced [NADPH--hemoprotein reductase] <=> H2O + H+ + all-trans-(4S)-hydroxyretinoate + oxidized [NADPH--hemoprotein reductase] (rxn53161)
Consumed in:
- O2 + all-trans-(4S)-hydroxyretinoate + reduced [NADPH--hemoprotein reductase] <=> H2O + H+ + all-trans-(4S,16)-dihydroxyretinoate + oxidized [NADPH--hemoprotein reductase] (rxn53186)